Automatic matches of the figure's words to Homo sapiens gene names (unchecked): GSC2, ERG, SC5D, KCNH7, APP, SUCLA2, ABCB6

Caption: Different mechanisms of multidrug resistance adopted by fungal cells. The main mechanisms of drug resistance against azoles, polyenes, echinocandins, and flucytosine include: (a) alteration of the enzyme target (genes encoding ergosterol biosynthetic pathway enzymes – AZOLES, glucan synthases – ECHINOCANDINS, cytosine deaminase or uracil phosphoribosyltransferase – FLUCYTOSINE) leading to poor binding of toxic drugs to its enzyme target sites, (b) overexpression of drug efflux proteins leading to increased efflux – AZOLES, (c) changes in membrane property/composition affecting normal drug import – FLUCYTOSINE, (d) Reduction of sterols in plasma membrane – POLYENES. Colored balls mean antifungal molecules.
Paper: Candida Infections and Therapeutic Strategies: Mechanisms of Action for Traditional and Alternative Agents. Giselle C. de Oliveira Santos, et al. Front Microbiol. 2018;9:1351. PMC6038711, F2
Pathway figure: Different mechanisms of multidrug resistance adopted by fungal cells
